L-glutamate biosynthesis via GLT pathway in Hordeum vulgare (Barley)

Class: Amino-acid biosynthesis

Sub-pathway: L-glutamate from 2-oxoglutarate and L-glutamine (ferredoxin route)
Step 1 of 1: Ferredoxin-dependent glutamate synthase, UniProt Q08258, EC 1.4.7.1
  2 oxidized [2Fe-2S]-[ferredoxin] + 2 L-glutamate = L-glutamine + 2 reduced [2Fe-2S]-[ferredoxin] + 2-oxoglutarate + 2 H(+) [RHEA:12128]
  Cofactors: [3Fe-4S] cluster, FAD, FMN
  Location: Plastid, chloroplast stroma
